Relations of Homo sapiens USO1 in Comparative Toxicogenomics Database, through Pathway Commons

USO1 is affected by 17beta-hydroxy-5alpha-androstan-3-one [PMID 29581250]; 2-methylcholine [PMID 21179406]; Arsenic [PMID 16835338]; Bisphenol B [PMID 34186270]; Cuprizon [PMID 34122009]; FR900359 [PMID 37730182]; N(alpha)-methyl-L-tryptophan [PMID 31054353]; all-trans-retinoic acid [PMID 33167477]; aristolochic acid A [PMID 33212167]; benzatropine [PMID 34122009]; bisphenol A [PMID 31601247, 34186270]; caffeine [PMID 35688186]; chloropicrin [PMID 26352163]; copper(II) sulfate [PMID 19549813, 20599845]; coumarin [PMID 35688186]; cyclosporin A [PMID 20106945, 21632981, 27989131]; deguelin [PMID 33512557]; dicrotophos [PMID 28302478]; diuron [PMID 35967413]; formaldehyde [PMID 23649840]; fulvestrant [PMID 31601247]; haloperidol [PMID 34122009]; irinotecan [PMID 18927307]; ivermectin [PMID 32959892]; nickel atom [PMID 23195993].
USO1 is affected by progesterone [PMID 18037150, 19690047]; ribonucleotide; rotenone [PMID 33512557]; sodium arsenite [PMID 28595984, 29459688, 30528433, 34032870]; thapsigargin [PMID 22378314]; tunicamycin [PMID 22378314, 29453283, 36586010]; valproic acid [PMID 23179753]; vorinostat [PMID 27188386].